VCL: pathway-derived functional interactions
Reactome functional interaction network. Organism: Homo sapiens.

- VCL acts on [activation] CRKL, PIK3CA, PIK3R1, RHOA.
- VCL is acted on by [activation, same complex] CDH1, CTNNB1.
- VCL is acted on by [activation] CTNNA1, CTNND1, MYO6, PIP5K1A.
- VCL is acted on by [catalysis, same complex, shared input] MYH11, MYL10, MYL11, MYL12A, MYL12B, MYL5, MYL6, MYL6B, MYL7, MYL9, PTK2, PTK2B.
- VCL is acted on by [catalysis] CAPN2, CAPNS1, CAPNS2.
- VCL is acted on by [expression control] SRF.
- VCL is functionally linked, without direction, to [predicted, same complex] BCAR1.
- VCL is functionally linked, without direction, to [same complex, same reaction, shared input] JAK2.
- VCL is functionally linked, without direction, to [same complex, shared input] ACTB, ACTBL2, ACTG1, ACTN1, ACTN2, ACTN3, ACTN4, ARPC1A, ARPC1B, ARPC2, ARPC3, ARPC5, ARPC5L, CAPN1, COL10A1, COL11A1, COL11A2, COL12A1, COL13A1, COL14A1, COL15A1, COL16A1, COL17A1, COL1A1, COL1A2, COL20A1, COL27A1, COL2A1, COL3A1, COL4A1, COL4A2, COL4A3, COL4A4, COL4A5, COL4A6, COL5A1, COL5A2, COL5A3, COL6A1, COL6A2, COL6A3, COL8A1, COL8A2, COL9A1, COL9A2, COL9A3, DMBT1, FLNA, FLNB, FN1, FYN, ITGA1, ITGA10, ITGA11, ITGA2, ITGA2B, ITGA3, ITGA4, ITGA5, ITGA6, ITGA7, ITGA8, ITGA9, ITGAD, ITGAE, ITGAL, ITGAM, ITGAV, ITGAX, ITGB1, ITGB2, ITGB4, ITGB5, ITGB6, ITGB7, ITGB8, ITGBL1, LAMA1, LAMA2, LAMA3, LAMA4, LAMA5, LAMB1, LAMB2, LAMB3, LAMB4, LAMC1, LAMC2, LAMC3, NTN4, SRC, TLN1, VASP, YES1.
- VCL is functionally linked, without direction, to [same complex] APBB1IP, CALD1, CSK, DKFZP666O0110, FGA, FGB, FGG, ITGB3, LMOD1, PXN, RAP1A, RAP1B, SORBS1, SORBS3, TPM1, TPM2, TPM3, TPM4, VWF.
- VCL is functionally linked, without direction, to [shared input] LIMS1, NOLC1, PARVA, PARVB.